MNXR138257: Dihydrosphingosine N-acyltransferase

Reaction: Rtotalcoa c + sphinganine = CoA + Dihydroceramide
Not balanced or not checked.
Compounds:
- Rtotalcoa c (MNXM4801; biggM:Rtotalcoa), C22H31N7O17P3S*, charge -4, SMILES [*]C(=O)SCCNC(=O)CCNC(=O)[C@H](O)C(C)(C)COP(=O)([O-])OP(=O)([O-])OC[C@H]1O[C@@H](N2C=NC3=C2N=CN=C3N)[C@H](O)[C@@H]1OP(=O)([O-])[O-]
- sphinganine (MNXM733692; chebi:57817), C18H40NO2, charge 1, SMILES CCCCCCCCCCCCCCC[C@@H](O)[C@@H]([NH3+])CO
- CoA (MNXM727276; chebi:57287), C21H32N7O16P3S, charge -4, SMILES CC(C)(COP(=O)([O-])OP(=O)([O-])OC[C@H]1O[C@@H](N2C=NC3=C2N=CN=C3N)[C@H](O)[C@@H]1OP(=O)([O-])[O-])[C@@H](O)C(=O)NCCC(=O)NCCS
- Dihydroceramide (MNXM738869; biggM:dhcrm_cho), C19H38NO3*, charge 0, SMILES [*]C(=O)N[C@@H](CO)[C@H](O)CCCCCCCCCCCCCCC

The same reaction in each source database:
- BiGG DSAT_cho (Dihydrosphingosine N-acyltransferase): Coenzyme A + H+ + Dihydroceramide = Sphinganine C18H40NO2 + Rtotalcoa c
